XRCC4 (X-ray repair complementing defective repair in Chinese hamster cells 4)
Signalling relations curated in SPIKE. Organism: Homo sapiens.

- Member of: APTX-XRCC4-LIG4 (complex); Lig_IV - XRCC4 (complex); NHEJ secondary complex (complex); NHEJ (complex)
- Upstream: CK2 activates (+) XRCC4 by phosphorylation [Koch 2004, PMID 15385968]
- Upstream: CK2 activates (+) the regulation of PNKP by XRCC4 by mrna stability, acting on XRCC4 [Koch 2004, PMID 15385968]
- Upstream: PRKDC regulates (effect not stated) XRCC4 by phosphorylation [Matsumoto 2000, PMID 10922471]
- Upstream: SUMO ligases activates (+) XRCC4 by sumoylation [Yurchenko 2006, PMID 16478998]
- Upstream: Ku heterodimer (Ku-70-ku-80) activates (+) XRCC4 by physical interaction [Mari 2006, PMID 17124166]
- Downstream: XRCC4 activates (+) PNKP [Chappell 2002, PMID 12032095]
- Interacts with: APTX (IP) [PMID 15380105, 16713569, 19442253]; DBP [PMID 15140983]; APLF [PMID 17396150]; ACTN1 (IP) [PMID 16713569]; VIM (IP) [PMID 16713569]; CHD3 (IP) [PMID 16713569]; CSNK2A1 [PMID 15385968]; LIG4 (Y2H) [PMID 17145710]; POLM [PMID 12077346]; POLL [PMID 14561766]; PNKP (Y2H) [PMID 15385968, 17145710, 17353931]